monocyclic monoterpene ketone monooxygenase
Rhea reaction RHEA:55012

Enzyme classification: EC 1.14.13.105, monocyclic monoterpene ketone monooxygenase
Equation: (1S,4R)-1-hydroxylimonen-2-one + NADPH + O2 = (3R)-3-isopropenyl-6-oxoheptanoate + NADP(+) + H2O
Left side:
- (1S,4R)-1-hydroxylimonen-2-one: CHEBI:38249; formula C10H16O2, charge 0; SMILES C=C(C)[C@@H]1CC[C@](C)(O)C(=O)C1
- NADPH [NADPH(4−)]: CHEBI:57783; formula C21H26N7O17P3, charge -4; SMILES NC(=O)C1=CN([C@@H]2O[C@H](COP(=O)([O-])OP(=O)([O-])OC[C@H]3O[C@@H](n4cnc5c(N)ncnc54)[C@H](OP(=O)([O-])[O-])[C@@H]3O)[C@@H](O)[C@H]2O)C=CC1
- O2 [dioxygen]: CHEBI:15379; formula O2, charge 0; SMILES O=O
Right side:
- (3R)-3-isopropenyl-6-oxoheptanoate: CHEBI:29001; formula C10H15O3, charge -1; SMILES C=C(C)[C@H](CCC(C)=O)CC(=O)[O-]
- NADP(+) [NADP(3−)]: CHEBI:58349; formula C21H25N7O17P3, charge -3; SMILES NC(=O)c1ccc[n+]([C@@H]2O[C@H](COP(=O)([O-])OP(=O)([O-])OC[C@H]3O[C@@H](n4cnc5c(N)ncnc54)[C@H](OP(=O)([O-])[O-])[C@@H]3O)[C@@H](O)[C@H]2O)c1
- H2O [water]: CHEBI:15377; formula H2O, charge 0; SMILES O
Reaction SMILES (left to right): C=C(C)[C@@H]1CC[C@](C)(O)C(=O)C1.NC(=O)C1=CN([C@@H]2O[C@H](COP(=O)([O-])OP(=O)([O-])OC[C@H]3O[C@@H](N4C=NC5=C4N=CN=C5N)[C@H](OP(=O)([O-])[O-])[C@@H]3O)[C@@H](O)[C@H]2O)C=CC1.O=O>>C=C(C)[C@H](CCC(C)=O)CC(=O)[O-].NC(=O)C1=CC=C[N+]([C@@H]2O[C@H](COP(=O)([O-])OP(=O)([O-])OC[C@H]3O[C@@H](N4C=NC5=C4N=CN=C5N)[C@H](OP(=O)([O-])[O-])[C@@H]3O)[C@@H](O)[C@H]2O)=C1.[H]O[H]
Status: approved, chemically balanced.
Cross-references: MetaCyc RXN-15254
Comment: Multi-step reaction: RHEA:53408 and RHEA:54880
Specific form of: 1-hydroxylimonen-2-one + NADPH + O2 = 3-isopropenyl-6-oxoheptanoate + NADP(+) + H2O (RHEA:55004)

Literature: PMID:10769172
